# UDP-3-O-acylglucosamine N-acyltransferase (gene LPXD, UniProt Q9ZMN6, HMDBP13798)

Organism: Helicobacter pylori J99
EC: 2.3.1.191
Specific function: Catalyzes the N-acylation of UDP-3-O-acylglucosamine using 3-hydroxyacyl-ACP as the acyl donor. Is involved in the biosynthesis of lipid A, a phosphorylated glycolipid that anchors the lipopolysaccharide to the outer membrane of the cell.
Domains: Hexapep; (PF00132), LpxD (PF04613)

## Pathways
Lipopolysaccharide biosynthesis (map00540); LPS lipid A biosynthesis

## Associated metabolites
Lipopolysaccharide

## Gene Ontology
Biological process: lipid A biosynthetic process
Molecular function: N-acyltransferase activity

## References
PMID 9923682